HTD2 (SGD:S000001109)
GO-CAM causal activity model. Organism: Saccharomyces cerevisiae S288C.

Annotated activities:
- HTD2 has (3R)-hydroxyacyl-[acyl-carrier-protein] dehydratase activity [PMID 15387819]
- HTD2 acts in fatty acid metabolic process [PMID 15387819]
Other statements:
- HTD2 (located in mitochondrion) [PMID 14562095]